Curated chemical-gene interactions, Comparative Toxicogenomics Database
Organism: Coturnix coturnix

Interactions in context:
- SULF1 protein inhibits the reaction [the compound results in increased activity of FGFR1 protein] (PMID 15051888)
- SULF1 protein results in decreased sulfation of the compound (PMID 15051888)

Compound: Heparitin Sulfate (MeSH D006497)
